MNXR149460: R06287

Reaction: divinyl chlorophyllide a = divinyl chlorophyll a
Not balanced or not checked.

The same reaction in each source database:
- KEGG R06287: Divinyl chlorophyllide a <=> Divinylchlorophyll a
- ModelSEED rxn04163 (R06287): Divinyl chlorophyllide a = Divinylchlorophyll a
